Organism: Homo sapiens

Regulation collected from pathway and interaction resources:
1. ESR2 (Estrogen receptor beta) regulates transcription of [this gene product] [PAZAR; PMID 21235772]

Intercellular roles and location: intracellular, transmembrane, transmembrane predicted

Target: PERM1
Identifier: Q5SV97
Protein name: PGC-1 and ERR-induced regulator in muscle protein 1